ERBB family comprises four receptor tyrosine kinases including the epidermal growth factor receptor (EGFR)
Molecular alterations and targeted therapy in pancreatic ductal adenocarcinoma. Yunzhen Qian, et al. J Hematol Oncol. 2020;13:130. PMC7532113, F1

ERBB family comprises four receptor tyrosine kinases including the epidermal growth factor receptor (EGFR). Activation of EGFR recruits RAS guanine nucleotide exchange factors (GEFs) such as son-of-sevenless (SOS). GEFs and GTPase activating proteins (GAPs) switch RAS between the GTP-bound and GDP-bound states. The constitutive GDP-bound state activates multiple downstream molecules in PDAC. Gene fusions such as NRG1 fusions can also initiate PDAC via ectopic ERBB receptor signalling pathway. IGF-1R has crosstalk with EGFR and produces tumour resistance to EGFR inhibitors. Various inhibitors could inhibit RAS signalling pathway molecules by targeting corresponding molecules such as EGFR, MEK, PI3K

Automatic matches of the figure's words to Homo sapiens gene names (unchecked): IGF1R, NRG1, GRB2, MTOR
Automatic matches of the figure's words to Mus musculus gene names (unchecked): Nrg1, Grb2, ras, Mtor
